RHEA:79551: sym-homospermidine + acetyl-CoA = N(1)-acetyl-sym-homospermidine + CoA + H(+)

Left side:
- sym-homospermidine [sym-homospermidinium(3+)]: CHEBI:57811; formula C8H24N3, charge 3; SMILES [NH3+]CCCC[NH2+]CCCC[NH3+]
- acetyl-CoA [acetyl-CoA(4−)]: CHEBI:57288; formula C23H34N7O17P3S, charge -4; SMILES CC(=O)SCCNC(=O)CCNC(=O)[C@H](O)C(C)(C)COP(=O)([O-])OP(=O)([O-])OC[C@H]1O[C@@H](n2cnc3c(N)ncnc32)[C@H](O)[C@@H]1OP(=O)([O-])[O-]
Right side:
- N(1)-acetyl-sym-homospermidine [N1-acetyl-sym-homospermidinium(2+)]: CHEBI:230463; formula C10H25N3O, charge 2; SMILES CC(=O)NCCCC[NH2+]CCCC[NH3+]
- CoA [coenzyme A(4−)]: CHEBI:57287; formula C21H32N7O16P3S, charge -4; SMILES CC(C)(COP(=O)([O-])OP(=O)([O-])OC[C@H]1O[C@@H](n2cnc3c(N)ncnc32)[C@H](O)[C@@H]1OP(=O)([O-])[O-])[C@@H](O)C(=O)NCCC(=O)NCCS
- H(+) [hydron]: CHEBI:15378; formula H, charge 1; SMILES [H+]
Reaction SMILES (left to right): [NH3+]CCCC[NH2+]CCCC[NH3+].CC(=O)SCCNC(=O)CCNC(=O)[C@H](O)C(C)(C)COP(=O)([O-])OP(=O)([O-])OC[C@H]1O[C@@H](N2C=NC3=C2N=CN=C3N)[C@H](O)[C@@H]1OP(=O)([O-])[O-]>>CC(=O)NCCCC[NH2+]CCCC[NH3+].CC(C)(COP(=O)([O-])OP(=O)([O-])OC[C@H]1O[C@@H](N2C=NC3=C2N=CN=C3N)[C@H](O)[C@@H]1OP(=O)([O-])[O-])[C@@H](O)C(=O)NCCC(=O)NCCS.[H+]
Status: approved, chemically balanced.
Gene Ontology function: GO:0004145 diamine N-acetyltransferase activity
Specific form of: an alkane-alpha,omega-diamine + acetyl-CoA = an N-acetylalkane-alpha,omega-diamine + CoA + H(+) (RHEA:11116)

Enzymes curated in Swiss-Prot (1 proteins, 1 organisms):
- Paramecium bursaria Chlorella virus 1 (PBCV-1): A654L, Viral polyamine acetyltransferase (O41136; experimental; PMID:22277659)

Literature: PMID:22277659
